SDCBP2 (syndecan binding protein (syntenin) 2)
Signalling relations curated in SPIKE. Organism: Homo sapiens.

- Interacts with: TIFA (Y2H) [PMID 16189514]; DPPA2 (IP) [PMID 16189514]; ZCCHC17 (Y2H) [PMID 16189514, 17145710]; PRR13 (Y2H) [PMID 16189514, 17145710]; BEND7 (IP) [PMID 16189514]; PAFAH1B3 (IP) [PMID 16189514]